Therapeutic vulnerabilities and regulation of SLFN11-mediated cell death
A wake-up call for cancer DNA damage: the role of Schlafen 11 (SLFN11) across multiple cancers. Bingnan Zhang, et al. Br J Cancer. 2021 Nov 9;125(10):1333-1340. PMC8576031, F3

a Known therapeutic vulnerabilities and strategies of inducing SLFN11-mediated cell death. Potential synergistic effects between cytotoxic agents and epigenetic silencers targeting SLFN11; and potential synergistic effects between DDA and DDR agents. b SLFN11 induces replication block and cell death. Cell death leads to innate immune pathway cGAS-STING activation, which leads to upregulation of IFNs and immune activation. SLFN11 is upregulated by IFNs and increases chromatin accessibility, which leads to activation of IEGs and enhances SLFN11-dependent replication block and immune response. SLFN11 expression can also increase IFNγ-mediated cytotoxic T cell killing. DDA DNA-damaging agents, IEG immediate early genes, IFN interferon. Created with Biorender.com.

Candidate Homo sapiens genes, from OCR of the figure and alias matching: EZH1, SLFN11, ATR, UBA1, IFNG
